Organism: Homo sapiens
Source: miRTarBase
Content: experimentally tested microRNA to target interactions; genes are those of the organism named

Repressed targets with strong evidence (4):
- AKT1 (AKT serine/threonine kinase 1): Luciferase reporter assayMTT; PMID 26617940
- COL1A1 (collagen type I alpha 1 chain): Luciferase reporter assay, Western blotting, qRT-PCR, In situ hybridization, RNA pull down assay (site TCATGCCGGGGGAGCCACCAGCCCCTC); PMID 36467040
- MECP2 (methyl-CpG binding protein 2): Luciferase reporter assay, Western blotting, Immunoprecipitaion (IP), Immunohistochemistry (IHC), qRT-PCR, Flow cytometry; PMID 33937054
- STIM1 (stromal interaction molecule 1): Luciferase reporter assay, qRT-PCR, Western blot; PMID 26694763

Weak evidence from CLASH, PMID 23622248 (3):
- CNOT3 (CCR4-NOT transcription complex subunit 3)
- PSMB6 (proteasome 20S subunit beta 6)
- RCC1L (RCC1 like)

Weak evidence from HITS-CLIP, PMID 19536157 (2):
ARHGAP40, STAC

Weak evidence from HITS-CLIP, PMID 23313552 (3):
ADCY9, FOLR1, TEX261

Weak evidence from HITS-CLIP, PMID 23824327 (13):
GRK3, ASB6, HSPA14, SFT2D2, TET3, FAM151B, ITPRIPL1, ZNF689, CNBP, POMGNT1, PTDSS2, TXNRD3, GK5

Weak evidence from HITS-CLIP, PMID 24906430 (1):
THRA

Weak evidence from HITS-CLIP, PMID 27418678 (2):
- APOBEC3C (apolipoprotein B mRNA editing enzyme catalytic subunit 3C)
- MATCAP1 (microtubule associated tyrosine carboxypeptidase 1)

Weak evidence from HITS-CLIP, PMID 28735896 (2):
ANKLE1, MAN2B2

Weak evidence from PAR-CLIP, PMID 20371350 (6):
CACNA1C SOX4 SCN2B TIMM8A NF2 PEX26

Weak evidence from PAR-CLIP, PMID 21572407 (1):
- PPP2CA (protein phosphatase 2 catalytic subunit alpha)

Weak evidence from PAR-CLIP, PMID 22012620 (3):
- SERF1A (small EDRK-rich factor 1A)
- SERF1B (small EDRK-rich factor 1B)
- U2SURP (U2 snRNP associated SURP domain containing)

Weak evidence from PAR-CLIP, PMID 22100165 (3):
RGS6, SLC10A3, TFPI

Weak evidence from PAR-CLIP, PMID 23446348 (4):
- PALM2AKAP2 (PALM2 and AKAP2 fusion)
- H1-5 (H1.5 linker histone, cluster member)
- SCAF4 (SR-related CTD associated factor 4)
- POLR3G (RNA polymerase III subunit G)

Weak evidence from PAR-CLIP, PMID 23592263 (25):
ABCC5, ANKRD13B, BARHL1, CERS1, DDX39B, FARSA, HMGA1, HSP90AB1, IDS, MKNK2, MTHFSD, PIM3, PPP1R11, RAB5B, SEMA3F, SLC27A1, SYNGR2, TMEM109, TMEM63C, TRIP10, UNK, USP37, VAV3, VPS37C, ZBTB7A

Weak evidence from PAR-CLIP, PMID 24398324 (2):
- PIAS4 (protein inhibitor of activated STAT 4)
- MAPK1 (mitogen-activated protein kinase 1)

Weak evidence from PAR-CLIP, PMID 26701625 (32):
- PTPA (protein phosphatase 2 phosphatase activator)
- DLG5 (discs large MAGUK scaffold protein 5)
- NFIC (nuclear factor I C)
- FBRS (fibrosin)
- TMEM127 (transmembrane protein 127)
- INTS3 (integrator complex subunit 3)
- FSCN1 (fascin actin-bundling protein 1)
- U2AF2 (U2 small nuclear RNA auxiliary factor 2)
- ZC3H7B (zinc finger CCCH-type containing 7B)
- PKMYT1 (protein kinase, membrane associated tyrosine/threonine 1)
- RNF40 (ring finger protein 40)
- NCKAP5L (NCK associated protein 5 like)
- KMT2A (lysine methyltransferase 2A)
- CAPN15 (calpain 15)
- ABL1 (ABL proto-oncogene 1, non-receptor tyrosine kinase)
- SPRY4 (sprouty RTK signaling antagonist 4)
- CTXN1 (cortexin 1)
- SBF1 (SET binding factor 1)
- SLC7A5 (solute carrier family 7 member 5)
- PKM (pyruvate kinase M1/2)
- SLC7A1 (solute carrier family 7 member 1)
- WBP2 (WW domain binding protein 2)
- TRAF7 (TNF receptor associated factor 7)
- SEC22C (SEC22 homolog C, vesicle trafficking protein)
- GIGYF1 (GRB10 interacting GYF protein 1)
- TFAP4 (transcription factor AP-4)
- SKI (SKI proto-oncogene)
- PRRC2B (proline rich coiled-coil 2B)
- DCAKD (dephospho-CoA kinase domain containing)
- NECTIN1 (nectin cell adhesion molecule 1)
- BAP1 (BRCA1 associated deubiquitinase 1)
- NACC1 (nucleus accumbens associated 1)

Weak evidence from PAR-CLIP, PMID 27292025 (7):
PROSER3, KDM6B, MYBL2, MDK, RAPGEF1, SENP2, TESPA1

microRNA: hsa-miR-185-3p
